Drug: Uncaria hook (JP18)
KEGG drug D06762
Also called: Uncaria hook extract (Non-JPS)

## Properties
Source: Uncaria rhynchophylla, Uncaria sinensis, Uncaria macrophylla, Uncaria
Component: Rhynchophylline, Isorhynchophylline, Hirsutine, Dihydrocorynantheine, Hirsuteine, Uncaric acid A, Uncaric acid B, Ursolic acid, Hyperin, Corynantheine, Corynoxeine, Isocorynoxeine, 18,19-Dehydrohirsutine

## Efficacy
Antihypertensive

## Classification
Therapeutic category of drugs in Japan > 5  Crude drugs and Chinese medicine formulations > 51  Crude drugs > 510  Crude drugs > 5100  Crude drugs
Classification of Japanese OTC drugs > Agents for nervous and sensory systems > 04 Sedative hypnotic agents
Risk category of Japanese OTC drugs > Second-class OTC drugs > Crude drugs > Uncaria hook
Risk category of Japanese OTC drugs > Third-class OTC drugs > Crude drugs > Uncaria hook
Traditional Chinese Medicine in Japan > Crude drugs > Drugs for Qi > Sedative drugs
Crude drugs > Dicot plants: asterids > Rubiaceae (madder family)
Drugs listed in the Japanese Pharmacopoeia > Crude drugs
Drugs listed in the Japanese Pharmacopoeia > Crude drugs (non-JPS)

## Comment
Rubiaceae (madder family) Uncaria hook
Major component: Rhyncophylline
Therapeutic category: 5100
Product: D06762<JP>

## Cross-references
PubChem: 47208413
